desloratadine
Rattus norvegicus, Comparative Toxicogenomics Database, MeSH C121345

Interactions in context:
- desloratadine inhibits the reaction [Thioacetamide results in increased expression of ALPL protein] (PMID 39672344)
- desloratadine inhibits the reaction [Thioacetamide results in increased expression of GGT1 protein] (PMID 39672344)
- desloratadine inhibits the reaction [Thioacetamide results in increased expression of GOT1 protein] (PMID 39672344)
- desloratadine inhibits the reaction [Thioacetamide results in increased expression of GPT protein] (PMID 39672344)
- desloratadine inhibits the reaction [Thioacetamide results in increased expression of IL1B protein] (PMID 39672344)
- desloratadine inhibits the reaction [Thioacetamide results in increased expression of MYD88 protein] (PMID 39672344)
- desloratadine inhibits the reaction [Thioacetamide results in increased expression of RELA protein] (PMID 39672344)
- desloratadine inhibits the reaction [Thioacetamide results in increased expression of TAK1 protein] (PMID 39672344)
- desloratadine inhibits the reaction [Thioacetamide results in increased expression of TGFB1 protein] (PMID 39672344)
- desloratadine inhibits the reaction [Thioacetamide results in increased expression of TLR4 protein] (PMID 39672344)
- desloratadine inhibits the reaction [Thioacetamide results in increased expression of TRAF6 protein] (PMID 39672344)

Effects on cell and tissue processes:
- desloratadine inhibits the reaction [p-Methoxy-N-methylphenethylamine results in increased leukocyte degranulation], in Peritoneum, Mast Cells, Cells, Cultured (PMID 15575942)
- desloratadine inhibits the reaction [Thioacetamide results in increased negative regulation of glutathione biosynthetic process], in Liver (PMID 39672344)
- desloratadine inhibits the reaction [Thioacetamide results in increased negative regulation of superoxide dismutase activity], in Liver (PMID 39672344)
- desloratadine inhibits the reaction [Thioacetamide results in increased positive regulation of connective tissue replacement involved in inflammatory response wound healing], in Liver (PMID 39672344)
- desloratadine inhibits the reaction [Thioacetamide results in increased positive regulation of inflammatory response], in Liver (PMID 39672344)
- desloratadine inhibits the reaction [Thioacetamide results in increased positive regulation of lipid catabolic process], in Liver (PMID 39672344)
- [Loratadine affects regulation of phospholipid biosynthetic process] which affects the abundance of desloratadine, in Hepatocytes (PMID 26763403)
